Cox18 (MGI:MGI:2448532)
GO-CAM causal activity model. Organism: Mus musculus.

Other statements:
- Cox18 (located in mitochondrion) [PMID 18614015]